Organism: Homo sapiens
Type: enzyme
EC: 2.7.3.2
Location: Cytoplasm
General function: Involved in kinase activity
Specific function: Reversibly catalyzes the transfer of phosphate between ATP and various phosphogens (e.g. creatine phosphate). Creatine kinase isoenzymes play a central role in energy transduction in tissues with large, fluctuating energy demands, such as skeletal muscle, heart, brain and spermatozoa.
Domains: ATP-gua_Ptrans (PF00217), ATP-gua_PtransN (PF02807)

Reactions:
reaction R01881 (experimental data)

Associated metabolites:
Creatine (PMID 17389266, 17000714, 1731757); Adenosine triphosphate; ADP; Phosphocreatine

Pathways:
Arginine and proline metabolism (map00330)

Gene Ontology:
Biological process: phosphocreatine biosynthetic process; creatine metabolic process; cellular nitrogen compound metabolic process
Cellular component: cytosol
Function: kinase activity; transferase activity, transferring phosphorus-containing groups; transferase activity; catalytic activity
Molecular function: ATP binding; creatine kinase activity

References:
PMID 15489334, PMID 15057824, PMID 3778496, PMID 2903158, PMID 1690725, PMID 3031982, PMID 10089465

Protein: Creatine kinase M-type (gene CKM, UniProt P06732, HMDBP00722, locus 19q13.32); also called Creatine kinase M chain, M-CK